EC 1.4.3.3: D-amino-acid oxidase (BRENDA) (part 14 of 19)
Reaction: a D-amino acid + H2O + O2 = a 2-oxo carboxylate + NH3 + H2O2

Source tissue (continued):
- hepatopancreas; Cyprinus carpio, Pagrus major, Scomber japonicus, Oncorhynchus keta, Sardinops melanostictus, Paralichthys olivaceus, Lateolabrax japonicus, Trachurus japonicus, Oncorhynchus masou, Plecoglossus altivelis, Evynnis tumifrons, Cololabis saira, Thamnaconus tessellatus, Verasper variegatus, Pseudopleuronectes yokohamae, Chaunax fimbriatus, Octopus vulgaris, Penaeus japonicus [Sarower 2003a, Sarower 2005, Sarower 2003b, Sarower 2004, Pollegioni 2007a]
- hepatopancreas (low activity); Procambarus clarkii [Sarower 2004]
- hindbrain; Mus musculus [Miyoshi 2012]
- hippocampus; Homo sapiens, Rattus norvegicus, Mus musculus [Verrall 2007, Yoshikawa 2008, Miyoshi 2009, Habl 2009, Miyoshi 2012]
- hypothalamus; Mus musculus [Miyoshi 2009]
- internal capsule; Homo sapiens [Sasabe 2014]
- intestinal epithelial cell; Mus musculus [Sasabe 2016]
- intestine; Arion ater, Pagrus major, Sardinops melanostictus, Paralichthys olivaceus, Lateolabrax japonicus, Oncorhynchus masou, Evynnis tumifrons, Thamnaconus tessellatus, Verasper variegatus, Pseudopleuronectes yokohamae, Chaunax fimbriatus, Cyprinus carpio, Mus musculus [Parveen 2001, Sarower 2003b, Pollegioni 2007a, Sasabe 2016]
- intestine (low activity); Cyprinus carpio [Sarower 2003b]
- intestine (strongly expressed in); Cyprinus carpio [Sarower 2003a]
- kidney; Sus scrofa, Homo sapiens, Mus musculus, Arion ater, Cyprinus carpio, Pagrus major, Scomber japonicus, Oncorhynchus mykiss, Oncorhynchus keta, Sardinops melanostictus, Paralichthys olivaceus, Lateolabrax japonicus, Trachurus japonicus, Oncorhynchus masou, Plecoglossus altivelis, Evynnis tumifrons, Cololabis saira, Thamnaconus tessellatus, Verasper variegatus, Pseudopleuronectes yokohamae, Anadara broughtonii, Mizuhopecten yessoensis, Meretrix lusoria, Octopus vulgaris, Turbo cornutus, Mytilus galloprovincialis, Tresus keenae, Rattus norvegicus, Gallus gallus [Dixon 1965a, Dixon 1965b, Dixon 1965c, Tosa 1974, Harbron 1992, Watanabe 1989, Yagi 1971, Parkin 1979, Hamilton 1982, Carrera 1983, Bergmeyer 1974, Tu 1973, Setoyama 2002, Pollegioni 1994, Pilone 2000, Parveen 2001, Bakke 2004, Sarower 2003a, Pollegioni 2004, Sarower 2003b, Sarower 2004, Bakke 2006, Wu 2006, Setoyama 2006, Kawazoe 2006]
- kidney; further papers [Tanaka 2007, Pernot 2008, Pollegioni 2007a, Pollegioni 2007b, Sacchi 2008, Konno 2009, Mora 2009, Williams 2009, Khoronenkova 2008b, Miyoshi 2009, Smith 2009, Zhao 2009a, Abou El-Magd 2009, Tojo 2009, Katane 2010a, Konno 2010, Chung 2010, Frattini 2011, Luks 2017, Xie 2016, Yoshimoto 2014, Liu 2017, Jiang 2017]
- kidney (high activity); Cyprinus carpio [Sarower 2003b]
- kidney (highest activity in kidney); Xenopus laevis [Soma 2013]
- kidney D-amino-acid oxidase is involved in D-serine-induced nephrotoxicity; Rattus norvegicus [Maekawa 2005]
- larva; Xenopus laevis [Soma 2013]
- leaf (from plants grown on D-alanine as nitrogen source); Zea mays [Gholizadeh 2009]
- leukocyte; Homo sapiens [Pollegioni 2007a]
- liver; Homo sapiens, Pagrus major, Scomber japonicus, Oncorhynchus keta, Sardinops melanostictus, Paralichthys olivaceus, Lateolabrax japonicus, Trachurus japonicus, Oncorhynchus masou, Plecoglossus altivelis, Evynnis tumifrons, Cololabis saira, Thamnaconus tessellatus, Verasper variegatus, Pseudopleuronectes yokohamae, Chaunax fimbriatus, Todarodes pacificus, Octopus vulgaris, Penaeus japonicus, Gallus gallus, Rattus norvegicus, Sus scrofa, Mus musculus, Xenopus laevis [Pilone 2000, Sarower 2003b, Sarower 2004, Tanaka 2007, Khoronenkova 2008b, Miyoshi 2009, Zhao 2009a, Abou El-Magd 2009, Chung 2010, Soma 2013, Luks 2017, Notarangelo 2015]
- liver (high activity); Cyprinus carpio [Sarower 2003b]
- liver (low activity); Procambarus clarkii [Sarower 2004]
- LLC-PK1 cell (a renal epithelial cell line); Sus scrofa [Abou El-Magd 2009]
- lung; Xenopus laevis [Soma 2013]
- medulla oblongata; Mus musculus, Homo sapiens [Miyoshi 2009, Sacchi 2012, Sasabe 2014]
- mesencephalon; Homo sapiens [Sasabe 2014]
- midbrain; Rattus norvegicus [Adage 2008, Yoshikawa 2008]
- midgut; Anadara broughtonii, Mizuhopecten yessoensis, Turbo cornutus, Mytilus galloprovincialis [Sarower 2004]
- muscle (low activity); Octopus vulgaris, Tresus keenae [Sarower 2004]
- mycelium; Neurospora crassa [Rosenfeld 1977]
- nigrostriatal system; Homo sapiens [Sasabe 2014]
- olfactory bulb; Mus musculus [Miyoshi 2009]
- olivopontocerebellar fiber; Homo sapiens [Sasabe 2014]
- ovotestis; Arion ater [Parveen 2001]
- pancreas; Mus musculus [Miyoshi 2009]
- pars compacta; Homo sapiens [Verrall 2007]
- pituitary gland; Mus musculus [Miyoshi 2009]
- pons; Rattus norvegicus, Homo sapiens [Yoshikawa 2008, Sacchi 2012, Sasabe 2014]
- proximal tubule epithelium; Rattus norvegicus [Luks 2017]
- Purkinje cell; Homo sapiens [Verrall 2007]
- rubrospinal tract; Homo sapiens [Sasabe 2014]
- salivary gland; Arion ater [Parveen 2001]
- serum; Mus musculus [Miyoshi 2012]
- skeletal muscle; Mus musculus [Pollegioni 2007a]
- spinal cord; Mus musculus, Rattus norvegicus [Miyoshi 2012, Xie 2016]
- spinal cord (lumbar spinal cord); Rattus norvegicus [Zhao 2009a]
- spinal cord of thoracic spine; Homo sapiens [Sasabe 2014]
- stomach; Arion ater, Xenopus laevis [Parveen 2001, Soma 2013]
- vestibular sensory epithelium (D-amino acid oxidase is localized in the transitional cells, which are parasensory cells located between the sensory epithelium and the dark cells); Rattus norvegicus [Dememes 2006]
- white matter; Homo sapiens [Sasabe 2014]

Post-translational modification:
- non-glycosylated; Trigonopsis variabilis [Pollegioni 1993b]
- flavoprotein; Sus scrofa, Homo sapiens, Rattus norvegicus, Mus musculus [Mora 2009, Ono 2009, Zhao 2009a, Abou El-Magd 2009, Tojo 2009, Verrall 2009, Wirgenes 2009, Romano 2009, Caldinelli 2009]
- flavoprotein (the enzyme contains FAD as cofactor); Rhodotorula toruloides [Rosini 2009]
- glycoprotein (contains 7% w/v covalently bound carbohydrate); Trigonopsis variabilis [Kubicek-Pranz 1985]

Variants:
- DELTAloop mutant in which 14 residues belonging to a loop connecting strands betaF5-beta-F6 have been deleted is monomeric and thermodynamically less stable than dimeric wild-type DAAO, with melting temperatures of 48°C and 54°C, respectively; Rhodotorula toruloides [Pollegioni 2003]
- comparison of D-Ser and D-Ala contents in different tissues in wild-type DAO+/+ mice with knockout mice DAO-/- and heterozygous DAO+/- mice, detailed overview; Mus musculus [Miyoshi 2009]
- construction of a mutant rat strain LEA/SENDAI lacking D-amino-acid oxidase; Rattus norvegicus [Konno 2009]
- construction of point mutants with altered substrate specificity compared to the wild-type enzyme, the created mutant forms of TvDAAO are perfectly suitable for selective determination of D-Ser in excess of D-Ala, D-Asp, and D-Pro; Trigonopsis variabilis [Khoronenkova 2008b]
- development of a robust and highly active Pichia pastoris TvDAO whole-cell biocatalyst in a multistep engineering process for use in cephalosporin C conversion on industrial scale, overview. Usage of a fed-batch cultivation of the multicopy strain; Trigonopsis variabilis [Abad 2010]
- development of an implantable D-serine biosensor for in vivo monitoring using mammalian D-amino acid oxidase on a poly (o-phenylenediamine) and Nafion-modified platinum-iridium disk electrode, method evaluation, overview; Rattus norvegicus [Zain 2010]
- establishing the transformed Pichia pastoris, expressing RgDAO, as whole-cell catalyst; Rhodotorula toruloides [Abad 2011]
- for development of a micro-biosensor for determination of D-serine in vivo, the enzyme is adsorbed on a cylindrical platinum microelectrode covered by a layer of poly-m-phenylenediamine, a selective mediator for H2O2; Sus scrofa [Khoronenkova 2008b]
- for development of a micro-biosensor for determination of D-serine in vivo, the enzyme is physically adsorbed on an electrode surface. For in vivo experiments, the enzyme layer is protected with an additional Nafion membrane; Rhodotorula toruloides [Khoronenkova 2008b]
- immobilization of the enzyme onto magnetic nanoparticles stabilizes the enzyme; Rhodotorula toruloides [Hsieh 2009]
- immobilization of the enzyme, interaction of D-amino acid oxidase with single-walled carbon nanotubes, analysis by spectroscopic ellipsometry. DAAO can adopt multiple orientations on the surface, which are ultimately responsible for significant differences in catalytic activity, highest enzymatic activity by adsorbing the protein at pH 5.7 and 0.1 mg/ml, adsorption kinetics at different pH values, overview; Sus scrofa [Mora 2009]
- immobilization of the recombinant enzyme on solid beads through affinity of its N-terminal Strep-tag to Strep-Tactin coated on insoluble particles, covalent attachment, re-usable in multiple cycles of substrate conversion, the surfactant Pluronic F-68 stabilizes DAO by protecting the enzyme from the deleterious effect of gas-liquid interfaces; Trigonopsis variabilis [Dib 2008]
- long-term increases in the brain levels of the endogenous N-methyl-D-aspartate receptor, NMDAR, glycine site agonist D-serine, through the genetic inactivation of its catabolic enzyme D-amino acid oxidase in mice; Mus musculus [Labrie 2009a]
- mutations in residues located on the loops on the border between the active site and the secondary binding pocket. Mutations modulate substrate specificity, product egress and enzyme activity; Sus scrofa, Homo sapiens [Subramanian 2018]
- oxidation of Cys108 into cysteine sulfinic acid causes a global conformational response that affects the protein environment of the FAD cofactor. In comparison with the native enzyme, the mutation results in a fourfold-decreased specific activity, reflecting a catalytic efficiency for reduction of dioxygen lowered by about the same factor, and a markedly decreased propensity to aggregate under conditions of thermal denaturation; Trigonopsis variabilis [Slavica 2005]
- C106C108-(SO2H) (oxidatively modified enzyme shows 75% loss of activity); Trigonopsis variabilis [Dib 2006]
- C108D (site-directed mutagenesis, in contrast to the wild-type enzyme, the mutant releases the cofactor in a quasi-irreversible manner and is therefore not stabilized by external FAD against loss of activity. Conformational properties and kinetics of C108D, overview); Trigonopsis variabilis [Mueller 2010]
- C108S (site-directed mutagenesis, in contrast to the wild-type enzyme, the mutant releases the cofactor in a quasi-irreversible manner and is therefore not stabilized by external FAD against loss of activity. Conformational properties and kinetics of C108S, overview); Trigonopsis variabilis [Mueller 2010]
- D206A (decreased activity with D-amino acids); Trigonopsis variabilis [Ju 1998]
- D206E (decreased activity with D-amino acids); Trigonopsis variabilis [Ju 1998]
- D206G (no activity with D-amino acids); Trigonopsis variabilis [Ju 1998]
- D206L (no activity with D-amino acids); Trigonopsis variabilis [Ju 1998]
- D206N (no activity with D-amino acids); Trigonopsis variabilis [Ju 1998]
- D206S (decreased activity with D-amino acids); Trigonopsis variabilis [Ju 1998]
- D242V/Q253R/D304V (mutant with altered substrate specificity); Rhodotorula toruloides [Pollegioni 2007b]
- D481N (Grin1D481N mice show deficits in sociability, prolonged latent inhibition, enhanced startle reactivity and impaired spatial memory); Mus musculus [Labrie 2009a]
- D481N (homozygous Grin1D481N mutant mice with reduced NMDA-NR1 glycine affinity exhibit an altered anxiety-like behavior. Deficient DAO activity also reverses the anxiolytic effects of diminished NMDAR function in mice carrying both the homozygous Grin1D481N and Dao1G181R mutation, phenotypes, overview); Mus musculus [Labrie 2009b]
- DELTAS308-K321 (deletion of 14 amino acids from Ser308 to Lys321 in a surface loop (connecting beta-strands 12 and 13) transforms the enzyme from a dimeric protein into a stable monomer. The mutant enzyme is still catalytically competent and retains its binding with the FAD coenzyme. The Kd value of the apoprotein-FAD complex is 5fold higher than that of the wild-type enzyme. 1.9fold increase in Km-value for D-Ala, 1.8fold decrease in Vmax value with D-Trp); Rhodotorula toruloides [Piubelli 2002]
- E220D/Y224G (decreased catalytic activity for D-Ala compared to the wild type enzyme); Sus scrofa [Pollegioni 2007b]
- E220D/Y224G (kcat/KM for D-Arg is 5fold higher than wild-type value, kcat/Km for L-Lys is 2.91fold higher than wild-type value, kcat/KM for D-Ala is 124fold lower than wild-type value, kcat/Km for D-Ser is more than 110fold lower than wild-type value, kcat/Km for D-Pro is 17.5fold lower than wild-type value, kcat/Km for D-Val is 12fold lower than wild-type value, kcat/KM for D-Met is 1.5fold higher than wild-type value, kcat/KM for D-Phe is 3.3fold higher than wild-type value); Sus scrofa [Setoyama 2006]
- E222D/Y224G (decreased catalytic activity for D-Ala compared to the wild type enzyme); Sus scrofa [Pollegioni 2007b]
- F258A (the improvement of catalytic efficiency with D-Tyr, D-Phe, and D-Leu for mutant enzyme F258A is 3.66, 11.7, and 1.5fold, respectively. The mutant is inactive with D-Ala, D-Ser, D-Lys, and D-Thr, while the activity with D-Tyr, D-Leu and especially with D-Phe significantly increases); Trigonopsis variabilis [Komarova 2012]
- F258S (the improvement of catalytic efficiency with D-Tyr, D-Phe, and D-Leu for mutant enzyme F258S is 1.7, 4.75, and 6.61fold, respectively. The mutant is inactive with D-Ala, D-Ser, D-Lys, and D-Thr, while the activity with D-Tyr, D-Leu and especially with D-Phe significantly increases); Trigonopsis variabilis [Komarova 2012]
- F258Y (the mutant is inactive with D-Val, D-Tyr, D-Ala, D-Ser, D-Lys, and D-Thr); Trigonopsis variabilis [Komarova 2012]
- F42C (mutant retains more than 70% of activity after 1 h, while the wild-type enzyme retains only 10% activity. Optimal temperature of mutant enzyme is about 10°C higher than that of wild-type enzyme. Activity at the optimal temperature is about 20% higher than that of wild-type enzyme. KM-values for D-Ala, D-Met, D-Phe and D-Ser are 40-50% of the wild-type value); Sus scrofa [Bakke 2006]
- F54A (site-directed mutagenesis); Trigonopsis variabilis [Wong 2010]
- F54S (site-directed mutagenesis); Trigonopsis variabilis [Wong 2010]
- F54Y (site-directed mutagenesis, the mutant shows 6fold improvement in kcat,app and about 2.5fold increase in Ki of glutaryl-7-aminocephalosporanic acid, the substitution improves the catalytic activity and thermostability of mutant DAAO compared to the wild-type enzyme. Heat treatment at 55° for 60 min does not decrease the activity of F54Y. The Tyr substitution might initiate hydrogen bond formation with the amino group of CPC and facilitate deamination); Trigonopsis variabilis [Wong 2010]
- G181R (homozygous Dao1G181R mutant mice that lack function of the D-serine catabolic enzyme DAO display an elevation in anxiety, homozygous Grin1D481N mutant mice with reduced NMDA-NR1 glycine affinity exhibit also an altered anxiety-like behavior. Deficient DAO activity also reverses the anxiolytic effects of diminished NMDAR function in mice carrying both the homozygous Grin1D481N and Dao1G181R mutation, phenotypes, overview); Mus musculus [Labrie 2009b]
- G181R (inactive); Mus musculus [Sasabe 2016]
- G181R (naturally occuring missense mutation, inactive mutant); Mus musculus [Konno 2010]
- G181R (the hypofunctional Dao1G181R mutation elevates brain levels of D-serine, but alone it does not affect performance in the behavioral measures); Mus musculus [Labrie 2009a]
- G181R/D481N (compared to animals with only the Grin1D481N mutation, mice with both the Dao1G181R and Grin1D481N mutations display an improvement in social approach and spatial memory retention, as well as a reversal of abnormally persistent latent inhibition and a partial normalization of startle responses); Mus musculus [Labrie 2009a]
- G281C (inactive); Homo sapiens [Pollegioni 2007b]
- G313A (decreased activities to various D-amino acids); Sus scrofa [Setoyama 2002]
- G313A (decreased catalytic activity for D-Ala compared to the wild type enzyme); Sus scrofa [Pollegioni 2007b]
- G52V (site-directed mutagenesis, in the mutant the reactivity of the reduced enzyme with O2 is decreased about 100fold and the turnover number about 1000fold compared to the wild-type enzyme); Rhodotorula toruloides [Saam 2010]
- G72 (the truncation mutant shows enhanced enzyme activity); Homo sapiens [Chang 2013]
- G72123-153 (the truncation mutant shows enhanced enzyme activity); Homo sapiens [Chang 2013]
- G72138-153 (the truncation mutant shows enhanced enzyme activity); Homo sapiens [Chang 2013]
- H307L (Kd for FAD is 28fold higher with respect to the wild type enzyme while activity is mostly retained); Sus scrofa [Pollegioni 2007b]
- H324L (inactive); Trigonopsis variabilis [Pollegioni 2007b]
- H324N (decreased activity); Trigonopsis variabilis [Pollegioni 2007b]
- H324Q (decreased activity); Trigonopsis variabilis [Pollegioni 2007b]
- H324R (inactive); Trigonopsis variabilis [Pollegioni 2007b]

References:
[Dixon 1965a] Dixon, M.; Kleppe, K. D-Amino acid oxidase I. Dissociation and recombination of the holoenzyme (1965), Biochim. Biophys. Acta, 96, 357-367.
[Dixon 1965b] Dixon, M.; Kleppe, K. D-Amino acid oxidase II. specificity, competitive inhibition and reaction sequence (1965), Biochim. Biophys. Acta, 96, 368-382.
[Dixon 1965c] Dixon, M.; Kleppe, K. D-Amino acid oxidase II. Effect of pH (1965), Biochim. Biophys. Acta, 96, 383-389.
[Tosa 1974] Tosa, T.; Sano, R.; Chibata, I. Immobilized D-amino acid oxidase. Preparation, some enzymatic properties, and potential uses (1974), Agric. Biol. Chem., 38, 1529-1534.
[Harbron 1992] Harbron, S.; Fisher, M.; Rabin, B.R. Large scale preparation and purification of apo-D-aminoacid oxidase for use in novel amplification assays (1992), Biotechnol. Tech., 6, 55-60.
[Watanabe 1989] Watanabe, F.; Fukui, K.; Momoi, K.; Miyake, Y. Expression of normal and abnormal porcine kidney D-amino acid oxidase in Escherichia coli: purification and characterization of the enzymes (1989), Biochem. Biophys. Res. Commun., 165, 1422-1427.
[Yagi 1971] Yagi, K. D-Amino acid oxidase and its complexes (hog kidney) (1971), Methods Enzymol., 17B, 608-622.
[Rosenfeld 1977] Rosenfeld, M.G.; Leiter, E.H. Isolation and characterization of a mitochondrial D-amino acid oxidase from Neurospora crassa (1977), Can. J. Biochem., 55, 66-74.
[Parkin 1979] Parkin, K.; Hultin, H.O. Immobilization and characterization of D-amino acid oxidase (1979), Biotechnol. Bioeng., 21, 939-953.
[Hamilton 1982] Hamilton, G.A.; Buckthal, D.J. The inhibition of mammalian D-amino acid oxidase by metabolites and drugs. Inferences concerning physiological function (1982), Bioorg. Chem., 11, 350-370.
[Carrera 1983] Carrera, G.; Pasta, P.; Curti, B. Renaturation studies of free and immobilized D-amino-acid oxidase (1983), Biochim. Biophys. Acta, 745, 181-188.
[Kubicek-Pranz 1985] Kubicek-Pranz, E.M.; Röhr, M. D-amino acid oxidase from the yeast Trigonopsis variabilis (1985), J. Appl. Biochem., 7, 104-113.
[Bergmeyer 1974] Bergmeyer, H.U. D-Aminosäure-Oxydase (1974), Methods Enzym. Anal. , 3rd Ed. (Bergmeyer, H. U. , ed. ), 1, 460-461.
[Tu 1973] Tu, S.C.; Edelstein, S.J.; McCormick, D.B. A modified purification method and properties of pure porcine D-amino acid oxidase (1973), Arch. Biochem. Biophys., 159, 889-896.
[Setoyama 2002] Setoyama, C.; Nishina,Y.; Tamaoki, H.; Mizutani, H.; Miyahara, I.; Hirotsu, K.; Shiga, K.; Miura, R. Effects of hydrogen bond in association with flavin and substrate in flavoenzyme D-amino acid oxidase. The catalytic and structural roles of gly313 and thr317 (2002), J. Biochem., 131, 59-69.
[Ju 1998] Ju, S.S.; Lin, L.L.; Wang, W.C.; Hsu, W.H. A conserved aspartate is essential for FAD binding and catalysis in the D-amino acid oxidase from Trigonopsis variabilis (1998), FEBS Lett., 436, 119-122.
[Pollegioni 1994] Pollegioni, L.; Fukui, K.; Massey, V. Studies on the kinetic mechanism of pig kidney D-amino acid oxidase by site-directed mutagenesis of tyrosine 224 and tyrosine 228 (1994), J. Biol. Chem., 269, 31666-31673.
[Pilone 2000] Pilone, M.S. D-Amino acid oxidase: new findings (2000), Cell. Mol. Life Sci., 57, 1732-1747.
[Parveen 2001] Parveen, Z.; Large, A.; Grewal, N.; Lata, N.; Cancio, I.; Cajaraville, M.P.; Perry, C.J.; Connock, M.J. D-Aspartate oxidase and D-amino acid oxidase are localized in the peroxisomes of terrestrial gastropods (2001), Eur. J. Cell Biol., 80, 651-660.
[Pollegioni 1993b] Pollegioni, L.; Buto, S.; Tischer, W.; Ghisla, S.; Pilone, M.S. Characterization of D-amino acid oxidase from Trigonopsis variabilis (1993), Biochem. Mol. Biol. Int., 31, 709-717.
[Bakke 2004] Bakke, M.; Kajiyama, N. Improvement in thermal stability and substrate binding of pig kidney D-amino acid oxidase by chemical modification (2004), Appl. Biochem. Biotechnol., 112, 123-131.
[Sarower 2003a] Sarower, M.G.; Okada, S.; Abe, H. Molecular characterization of D-amino acid oxidase from common carp Cyprinus carpio and its induction with exogenous free D-alanine (2003), Arch. Biochem. Biophys., 420, 121-129.
[Pollegioni 2004] Pollegioni, L.; Caldinelli, L.; Molla, G.; Sacchi, S.; Pilone, M.S. Catalytic properties of D-amino acid oxidase in cephalosporin C bioconversion: a comparison between proteins from different sources (2004), Biotechnol. Prog., 20, 467-473.
[Sarower 2005] Sarower, M.G.; Okada, S.; Abe, H. Catalytic and structural characteristics of carp hepatopancreas D-amino acid oxidase expressed in Escherichia coli (2005), Comp. Biochem. Physiol. B, 140, 417-425.
[Piubelli 2002] Piubelli, L.; Caldinelli, L.; Molla, G.; Pilone, M.S.; Pollegioni, L. Conversion of the dimeric D-amino acid oxidase from Rhodotorula gracilis to a monomeric form. A rational mutagenesis approach (2002), FEBS Lett., 526, 43-48.
[Sarower 2003b] Sarower, M.G.; Matsui, T.; Abe, H. Distribution and characteristics of D-amino acid and D-aspartate oxidases in fish tissues (2003), J. Exp. Zool. A, 295, 151-159.
[Pollegioni 2003] Pollegioni, L.; Iametti, S.; Fessas, D.; Caldinelli, L.; Piubelli, L.; Barbiroli, A.; Pilone, M.S.; Bonomi, F. Contribution of the dimeric state to the thermal stability of the flavoprotein D-amino acid oxidase (2003), Protein Sci., 12, 1018-1029.
[Sarower 2004] Sarower, M.G.; Matsui, T.; Abe, H. Distribution and substrate specificity of D-amino acid and D-aspartate oxidases in marine invertebrates (2004), Science Asia, 30, 335-340.
[Dememes 2006] Dememes, D.; Mothet, J.P.; Nicolas, M.T. Cellular distribution of d-serine, serine racemase and d-amino acid oxidase in the rat vestibular sensory epithelia (2006), Neuroscience, 137, 991-997.
[Slavica 2005] Slavica, A.; Dib, I.; Nidetzky, B. Single-site oxidation, cysteine 108 to cysteine sulfinic acid, in D-amino acid oxidase from Trigonopsis variabilis and its structural and functional consequences (2005), Appl. Environ. Microbiol., 71, 8061-8068.
[Bakke 2006] Bakke, M.; Setoyama, C.; Miura, R.; Kajiyama, N. Thermostabilization of porcine kidney D-amino acid oxidase by a single amino acid substitution (2006), Biotechnol. Bioeng., 93, 1023-1027.
[Dib 2006] Dib, I.; Slavica, A.; Riethorst, W.; Nidetzky, B. Thermal inactivation of D-amino acid oxidase from Trigonopsis variabilis occurs via three parallel paths of irreversible denaturation (2006), Biotechnol. Bioeng., 94, 645-654.
[Maekawa 2005] Maekawa, M.; Okamura, T.; Kasai, N.; Hori, Y.; Summer, K.H.; Konno, R. D-amino-acid oxidase is involved in D-serine-induced nephrotoxicity (2005), Chem. Res. Toxicol., 18, 1678-1682.
[Wu 2006] Wu, M.; Zhou, X.J.; Konno, R.; Wang, Y.X. D-dopa is unidirectionally converted to L-dopa by D-amino acid oxidase, followed by dopa transaminase (2006), Clin. Exp. Pharmacol. Physiol., 33, 1042-1046.
[Setoyama 2006] Setoyama, C.; Nishina, Y.; Mizutani, H.; Miyahara, I.; Hirotsu, K.; Kamiya, N.; Shiga, K.; Miura, R. Engineering the substrate specificity of porcine kidney D-amino acid oxidase by mutagenesis of the active-site lid (2006), J. Biochem., 139, 873-879.
[Kawazoe 2006] Kawazoe, T.; Tsuge, H.; Pilone, M.S.; Fukui, K. Crystal structure of human D-amino acid oxidase: context-dependent variability of the backbone conformation of the VAAGL hydrophobic stretch located at the si-face of the flavin ring (2006), Protein Sci., 15, 2708-2717.
[Tanaka 2007] Tanaka, H.; Yamamoto, A.; Ishida, T.; Horiike, K. Simultaneous measurement of D-serine dehydratase and d-amino acid oxidase activities by the detection of 2-oxo-acid formation with reverse-phase high-performance liquid chromatography (2007), Anal. Biochem., 362, 83-88.
[Verrall 2007] Verrall, L.; Walker, M.; Rawlings, N.; Benzel, I.; Kew, J.N.; Harrison, P.J.; Burnet, P.W. D-Amino acid oxidase and serine racemase in human brain: normal distribution and altered expression in schizophrenia (2007), Eur. J. Neurosci., 26, 1657-1669.
[Pernot 2008] Pernot, P.; Mothet, J.P.; Schuvailo, O.; Soldatkin, A.; Pollegioni, L.; Pilone, M.; Adeline, M.T.; Cespuglio, R.; Marinesco, S. Characterization of a yeast D-amino acid oxidase microbiosensor for D-serine detection in the central nervous system (2008), Anal. Chem., 80, 1589-1597.
[Pollegioni 2007a] Pollegioni, L.; Piubelli, L.; Sacchi, S.; Pilone, M.S.; Molla, G. Physiological functions of D-amino acid oxidases: from yeast to humans (2007), Cell. Mol. Life Sci., 64, 1373-1394.
[Pollegioni 2007b] Pollegioni, L.; Sacchi, S.; Caldinelli, L.; Boselli, A.; Pilone, M.S.; Piubelli, L.; Molla, G. Engineering the properties of D-amino acid oxidases by a rational and a directed evolution approach (2007), Curr. Protein Pept. Sci., 8, 600-618.
[Adage 2008] Adage, T.; Trillat, A.C.; Quattropani, A.; Perrin, D.; Cavarec, L.; Shaw, J.; Guerassimenko, O.; Giachetti, C.; Greco, B.; Chumakov, I.; Halazy, S.; Roach, A.; Zaratin, P. In vitro and in vivo pharmacological profile of AS057278, a selective D-amino acid oxidase inhibitor with potential anti-psychotic properties (2008), Eur. Neuropsychopharmacol., 18, 200-214.
[Sacchi 2008] Sacchi, S.; Bernasconi, M.; Martineau, M.; Mothet, J.P.; Ruzzene, M.; Pilone, M.S.; Pollegioni, L.; Molla, G. pLG72 modulates intracellular D-serine levels through its interaction with D-amino acid oxidase: Effect on schizophrenia susceptibility (2008), J. Biol. Chem., 283, 22244-22256.
[Yoshikawa 2008] Yoshikawa, M.; Shinomiya, T.; Takayasu, N.; Tsukamoto, H.; Kawaguchi, M.; Kobayashi, H.; Oka, T.; Hashimoto, A. Long-term treatment with morphine increases the D-serine content in the rat brain by regulating the mRNA and protein expressions of serine racemase and D-amino acid oxidase (2008), J. Pharmacol. Sci., 107, 270-276.
[Konno 2009] Konno, R.; Okamura, T.; Kasai, N.; Summer, K.H.; Niwa, A. Mutant rat strain lacking D-amino-acid oxidase (2009), Amino Acids, 37, 367-375.
[Mora 2009] Mora, M.F.; Giacomelli, C.E.; Garcia, C.D. Interaction of D-amino acid oxidase with carbon nanotubes: implications in the design of biosensors (2009), Anal. Chem., 81, 1016-1022.
[Williams 2009] Williams, M. Commentary: genome-based CNS drug discovery: D-amino acid oxidase (DAAO) as a novel target for antipsychotic medications: progress and challenges (2009), Biochem. Pharmacol., 78, 1360-1365.
[Khoronenkova 2008b] Khoronenkova, S.V.; Tishkov, V.I. D-amino acid oxidase: physiological role and applications (2008), Biochemistry (Moscow), 73, 1511-1518.
[Gholizadeh 2009] Gholizadeh, A.; Kohnehrouz, B.B.; Biochemistry (Moscow) 74, 137-144 (2009) Molecular cloning and expression in Escherichia coli of an active fused Zea mays L. D-amino acid oxidase
[Hsieh 2009] Hsieh, H.C.; Kuan, I.C.; Lee, S.L.; Tien, G.Y.; Wang, Y.J.; Yu, C.Y. Stabilization of D-amino acid oxidase from Rhodosporidium toruloides by immobilization onto magnetic nanoparticles (2009), Biotechnol. Lett., 31, 557-563.
[Dib 2008] Dib, I.; Nidetzky, B. The stabilizing effects of immobilization in D-amino acid oxidase from Trigonopsis variabilis (2008), BMC Biotechnol., 8, 72.
[Rosini 2009] Rosini, E.; Pollegioni, L.; Ghisla, S.; Orru, R.; Molla, G. Optimization of D-amino acid oxidase for low substrate concentrations - towards a cancer enzyme therapy (2009), FEBS J., 276, 4921-4932.
[Labrie 2009a] Labrie, V.; Wang, W.; Barger, S.W.; Baker, G.B.; Roder, J.C.; Genes Brain Behav. 9, 11-25 (2009) Genetic loss of D-amino acid oxidase activity reverses schizophrenia-like phenotypes in mice
[Miyoshi 2009] Miyoshi, Y.; Hamase, K.; Tojo, Y.; Mita, M.; Konno, R.; Zaitsu, K. Determination of D-serine and D-alanine in the tissues and physiological fluids of mice with various D-amino-acid oxidase activities using two-dimensional high-performance liquid chromatography with fluorescence detection (2009), J. Chromatogr. B, 877, 2506-2512.
[Ono 2009] Ono, K.; Shishido, Y.; Park, H.K.; Kawazoe, T.; Iwana, S.; Chung, S.P.; Abou El-Magd, R.M.; Yorita, K.; Okano, M.; Watanabe, T.; Sano, N.; Bando, Y.; Arima, K.; Sakai, T.; Fukui, K. Potential pathophysiological role of D-amino acid oxidase in schizophrenia: immunohistochemical and in situ hybridization study of the expression in human and rat brain (2009), J. Neural Transm., 116, 1335-1347.
[Habl 2009] Habl, G.; Zink, M.; Petroianu, G.; Bauer, M.; Schneider-Axmann, T.; von Wilmsdorff, M.; Falkai, P.; Henn, F.A.; Schmitt, A. Increased D-amino acid oxidase expression in the bilateral hippocampal CA4 of schizophrenic patients: a post-mortem study (2009), J. Neural Transm., 116, 1657-1665.
[Smith 2009] Smith, S.M.; Uslaner, J.M.; Yao, L.; Mullins, C.M.; Surles, N.O.; Huszar, S.L.; McNaughton, C.H.; Pascarella, D.M.; Kandebo, M.; Hinchliffe, R.M.; Sparey, T.; Brandon, N.J.; Jones, B.; Venkatraman, S.; Young, M.B.; Sachs, N.; Jacobson, M.A.; Hutson, P.H. The behavioral and neurochemical effects of a novel D-amino acid oxidase inhibitor compound 8 [4H-thieno [3,2-b]pyrrole-5-carboxylic acid] and D-serine (2009), J. Pharmacol. Exp. Ther., 328, 921-930.
[Zhao 2009a] Zhao, W.J.; Gao, Z.Y.; Wei, H.; Nie, H.Z.; Zhao, Q.; Zhou, X.J.; Wang, Y.X. Spinal D-amino acid oxidase contributes to neuropathic pain in rats (2009), J. Pharmacol. Exp. Ther., 332, 248-254.
[Abou El-Magd 2009] Abou El-Magd, R.; Park, H.; Kawazoe, T.; Iwana, S.; Ono, K.; Chung, S.; Miyano, M.; Yorita, K.; Sakai, T.; Fukui, K.; J. Psychopharmacol. (Oxford) 2009, 1-13 (2009) The effect of risperidone on D-amino acid oxidase activity as a hypothesis for a novel mechanism of action in the treatment of schizophrenia
[Tojo 2009] Tojo, Y.; Hamase, K.; Konno, R.; Koyanagi, S.; Ohdo, S.; Zaitsu, K. Simple and rapid genotyping of D-amino acid oxidase gene recognizing a crucial variant in the ddY strain using microchip electrophoresis (2009), J. Sep. Sci., 32, 430-436.
[Verrall 2009] Verrall, L.; Burnet, P.W.; Betts, J.F.; Harrison, P.J. The neurobiology of D-amino acid oxidase and its involvement in schizophrenia (2009), Mol. Psychiatry, 15, 122-137.
[Wirgenes 2009] Wirgenes, K.V.; Djurovic, S.; Agartz, I.; Jonsson, E.G.; Werge, T.; Melle, I.; Andreassen, O.A. Dysbindin and D-amino-acid-oxidase gene polymorphisms associated with positive and negative symptoms in schizophrenia (2009), Neuropsychobiology, 60, 31-36.
[Labrie 2009b] Labrie, V.; Clapcote, S.J.; Roder, J.C.; Pharmacol. Biochem. Behav. 91, 610-620 (2009) Mutant mice with reduced NMDA-NR1 glycine affinity or lack of D-amino acid oxidase function exhibit altered anxiety-like behaviors
[Romano 2009] Romano, D.; Molla, G.; Pollegioni, L.; Marinelli, F. Optimization of human D-amino acid oxidase expression in Escherichia coli (2009), Protein Expr. Purif., 68, 72-78.
[Caldinelli 2009] Caldinelli, L.; Molla, G.; Sacchi, S.; Pilone, M.S.; Pollegioni, L. Relevance of weak flavin binding in human D-amino acid oxidase (2009), Protein Sci., 18, 801-810.
[Mueller 2010] Mueller, M.; Kratzer, R.; Schiller, M.; Slavica, A.; Rechberger, G.; Kollroser, M.; Nidetzky, B. The role of Cys108 in Trigonopsis variabilis D-amino acid oxidase examined through chemical oxidation studies and point mutations C108S and C108D (2010), Biochim. Biophys. Acta, 1804, 1483-1491.
[Katane 2010a] Katane, M.; Saitoh, Y.; Hanai, T.; Sekine, M.; Furuchi, T.; Koyama, N.; Nakagome, I.; Tomoda, H.; Hirono, S.; Homma, H. Thiolactomycin inhibits D-aspartate oxidase: a novel approach to probing the active site environment (2010), Biochimie, 92, 1371-1378.
[Zain 2010] Zain, Z.M.; ONeill, R.D.; Lowry, J.P.; Pierce, K.W.; Tricklebank, M.; Dewa, A.; Ab Ghani, S. Development of an implantable D-serine biosensor for in vivo monitoring using mammalian D-amino acid oxidase on a poly (o-phenylenediamine) and Nafion-modified platinum-iridium disk electrode (2010), Biosens. Bioelectron., 25, 1454-1459.
[Abad 2011] Abad, S.; Nahalka, J.; Winkler, M.; Bergler, G.; Speight, R.; Glieder, A.; Nidetzky, B. High-level expression of Rhodotorula gracilis D: -amino acid oxidase in Pichia pastoris (2011), Biotechnol. Lett., 33, 557-563.
[Konno 2010] Konno, R.; Hamase, K.; Maruyama, R.; Zaitsu, K. Mutant mice and rats lacking D-amino acid oxidase (2010), Chem. Biodivers., 7, 1450-1458.
[Chung 2010] Chung, S.P.; Sogabe, K.; Park, H.K.; Song, Y.; Ono, K.; Abou El-Magd, R.M.; Shishido, Y.; Yorita, K.; Sakai, T.; Fukui, K. Potential cytotoxic effect of hydroxypyruvate produced from D-serine by astroglial D-amino acid oxidase (2010), J. Biochem., 148, 743-753.
[Saam 2010] Saam, J.; Rosini, E.; Molla, G.; Schulten, K.; Pollegioni, L.; Ghisla, S. O2 reactivity of flavoproteins: dynamic access of dioxygen to the active site and role of a H+ relay system in D-amino acid oxidase (2010), J. Biol. Chem., 285, 24439-24446.
[Abad 2010] Abad, S.; Nahalka, J.; Bergler, G.; Arnold, S.A.; Speight, R.; Fotheringham, I.; Nidetzky, B.; Glieder, A. Stepwise engineering of a Pichia pastoris D-amino acid oxidase whole cell catalyst (2010), Microb. Cell Fact., 9, 24.
[Wong 2010] Wong, K.S.; Fong, W.P.; Tsang, P.W. A single Phe54Tyr substitution improves the catalytic activity and thermostability of Trigonopsis variabilis D-amino acid oxidase (2010), New Biotechnol., 27, 78-84.
[Sacchi 2012] Sacchi, S.; Caldinelli, L.; Cappelletti, P.; Pollegioni, L.; Molla, G. Structure-function relationships in human D-amino acid oxidase (2012), Amino Acids, 43, 1833-1850.
[Miyoshi 2012] Miyoshi, Y.; Konno, R.; Sasabe, J.; Ueno, K.; Tojo, Y.; Mita, M.; Aiso, S.; Hamase, K. Alteration of intrinsic amounts of D-serine in the mice lacking serine racemase and D-amino acid oxidase (2012), Amino Acids, 43, 1919-1931.
[Komarova 2012] Komarova, N.V.; Golubev, I.V.; Khoronenkova, S.V.; Chubar, T.A.; Tishkov, V.I.; Biochemistry 77, 1181-1189 (2012) Engineering of substrate specificity of D-amino acid oxidase from the yeast Trigonopsis variabilis: directed mutagenesis of Phe258 residue
[Soma 2013] Soma, H.; Furuya, R.; Kaneko, R.; Tsukamoto, A.; Sirasu, K.; Tanigawa, M.; Nagata, Y. D-Amino acid oxidase and presence of D-proline in Xenopus laevis (2013), Comp. Biochem. Physiol. B, 166, 165-171.
[Frattini 2011] Frattini, L.F.; Piubelli, L.; Sacchi, S.; Molla, G.; Pollegioni, L. Is rat an appropriate animal model to study the involvement of D-serine catabolism in schizophrenia? Insights from characterization of D-amino acid oxidase (2011), FEBS J., 278, 4362-4373.
[Luks 2017] Luks, L.; Sacchi, S.; Pollegioni, L.; Dietrich, D.R. Novel insights into renal D-amino acid oxidase accumulation propiverine changes DAAO localization and peroxisomal size in vivo (2017), Arch. Toxicol., 91, 427-437 .
[Xie 2016] Xie, D.; Lu, J.; Xie, J.; Cui, J.; Li, T.F.; Wang, Y.C.; Chen, Y.; Gong, N.; Li, X.Y.; Fu, L.; Wang, Y.X. Discovery and analgesic evaluation of 8-chloro-1,4-dihydropyrido[2,3-b]pyrazine-2,3-dione as a novel potent D-amino acid oxidase inhibitor (2016), Eur. J. Med. Chem., 117, 19-32 .
[Sasabe 2014] Sasabe, J.; Suzuki, M.; Imanishi, N.; Aiso, S. Activity of D-amino acid oxidase is widespread in the human central nervous system (2014), Front. Synaptic Neurosci., 6, 14 .
[Chang 2013] Chang, S.L.; Hsieh, C.H.; Chen, Y.J.; Wang, C.M.; Shih, C.S.; Huang, P.W.; Mir, A.; Lane, H.Y.; Tsai, G.E.; Chang, H.T. The C-terminal region of G72 increases D-amino acid oxidase activity (2013), Int. J. Mol. Sci., 15, 29-43 .
[Notarangelo 2015] Notarangelo, F.M.; Wang, X.D.; Horning, K.J.; Schwarcz, R. Role of D-amino acid oxidase in the production of kynurenine pathway metabolites from D-tryptophan in mice (2015), J. Neurochem., 136, 804-814.
[Yoshimoto 2014] Yoshimoto, M.; Okamoto, M.; Ujihashi, K.; Okita, T.; Langmuir 30, 6180-6186 (2014) Selective oxidation of D-amino acids catalyzed by oligolamellar liposomes intercalated with D-amino acid oxidase
[Sasabe 2016] Sasabe, J.; Miyoshi, Y.; Rakoff-Nahoum, S.; Zhang, T.; Mita, M.; Davis, B.M.; Hamase, K.; Waldor, M.K. Interplay between microbial D-amino acids and host D-amino acid oxidase modifies murine mucosal defence and gut microbiota (2016), Nat. Microbiol., 1, 16125 .
[Liu 2017] Liu, Q.; Chen, L.; Zhang, Z.; Du, B.; Xiao, Y.; Yang, K.; Gong, L.; Wu, L.; Li, X.; He, Y. pH-Dependent enantioselectivity of D-amino acid oxidase in aqueous solution (2017), Sci. Rep., 7, 2994 .
[Jiang 2017] Jiang, J.F.; Qiao, J.; Mu, X.Y.; Moon, M.H.; Qi, L. Fabrication of enzyme reactor utilizing magnetic porous polymer membrane for screening D-amino acid oxidase inhibitors (2017), Talanta, 165, 251-257 .
[Subramanian 2018] Subramanian, K.; Gora, A.; Spruijt, R.; Mitusinska, K.; Suarez-Diez, M.; Martins Dos Santos, V.; Schaap, P.J. Modulating D-amino acid oxidase (DAAO) substrate specificity through facilitated solvent access (2018), PLoS ONE, 13, e0198990 .